Pathway figure: PSMA redirects MAPK to PI3K-AKT signaling to promote prostate cancer progression
Paper: PSMA redirects MAPK to PI3K-AKT signaling to promote prostate cancer progression. Leslie Ann Caromile, et al. Mol Cell Oncol. 2017;4(4):e1321168. PMC5540209, F1
Automatic matches of the figure's words to Homo sapiens gene names (unchecked): IGF1R, RACK1, GRB2, IRS1

Caption: PSMA-dependent regulation of signal transduction in prostate cancer: In the canonical (A) pathway, a stable complex comprised of IGF-1R, RACK1 and β1-integrin activate FAK by phosphorylation at tyrosine925 leading to the activation of the GRB2-ERK1/2 pathway resulting in proliferation, growth and migration of tumor cells. When PSMA is present, such as in our wild-type (B) model, it physically associates with RACK1 and signaling between β1-integin and IGF-1R is disrupted, resulting in activation of the PI3K-AKT pathway instead of the canonical GRB2-ERK 1/2 pathway. In the absence of PSMA, such as in our PSMAKO (C.), the complex of IGF-R1, RACK1, β1-integrin is allowed to form and activates the GRB2-ERK1/2 pathway resulting in delayed proliferation, growth and survival and therefore smaller tumors. Key: Prostate Specific Membrane Antigen (PSMA); type I insulin growth factor receptor (IGF-1R); receptor for activated C kinases (RACK1); focal adhesion kinase (FAK); growth factor receptor–bound protein 2 (GRB2); extracellular signal-regulated kinases 1 and 2 (ERK1/2); phosphatidylinositol 3-kinase (PI3K); protein kinase B (AKT); insulin receptor substrate 1 (IRS-1). PSMAKO refers to PSMA knockout in mouse prostate and prostate cancer cell lines.
